hsa-miR-527
Mus musculus, miRTarBase

Content: experimentally tested microRNA to target interactions; genes are those of the organism named

Weak evidence from HITS-CLIP聽, PMID 24038734 (1):
Zfp618
